Regulon: RutR regulon
Species: Bradyrhizobium sp. BTAi1
Database: RegPrecise 3
Biological process: Pyrimidine utilization
Effector: Uracil
Regulator family: TetR
Regulator locus tag: BBta_6034
Regulog: RutR - Rhizobiales
Regulator type: Transcription factor
Regulation mode: repressor
Size: 9 genes in 3 operons
Method: comparative genomics reconstruction; positions are relative to the first gene's start codon

Regulated operons:
- pydX-pydA. Site: TTTTGATCAACTGGTCAAAT at -82 (score 5.6). Genes: pydX (BBta_6036): Pyridine nucleotide-disulphide oxidoreductase associated with reductive pyrimidine catabolism; pydA (BBta_6035): Dihydropyrimidine dehydrogenase [NADP+] (EC 1.3.1.2).
- pytA-pytB-pytC-pytD-pydB-pydC. Site: ATCTGATCAAATGGTCAAAT at -136 (score 5.1). Genes: pytA (BBta_6033): Pyrimidine ABC transporter ATP-binding protein; pytB (BBta_6032): Pyrimidine ABC transporter, permease protein 1; pytC (BBta_6031): Pyrimidine ABC transporter, permease protein 2; pytD (BBta_6030): Pyrimidine ABC transporter, substrate-binding protein; pydB (BBta_6029): Dihydropyrimidinase (EC 3.5.2.2); pydC (BBta_6028): Beta-ureidopropionase (EC 3.5.1.6).
- rutR. Site: ATTTGACCATTTGATCAGAT at -81 (score 5.4). Genes: rutR (BBta_6034): Transcriptional regulator RutR of pyrimidine catabolism, TetR family.
